Tobramycin
Homo sapiens, Comparative Toxicogenomics Database, MeSH D014031

Tobramycin results in increased expression of protein:
- B2M (PMID 2218653)
- HMOX1 (PMID 26260164)
- SMN2 (PMID 19150990)

Tobramycin results in increased expression of mRNA:
- GADD45A, HMOX1, ZFP36 (PMID 26260164)

Interactions in context:
- [Copper binds to Tobramycin] which results in decreased activity of ELANE protein (PMID 23072509)
- Tobramycin inhibits the reaction [Lipopolysaccharides results in increased expression of MUC5AC mRNA] (PMID 21414310)
- Tobramycin inhibits the reaction [Lipopolysaccharides results in increased secretion of MUC5AC protein] (PMID 21414310)
- [Copper binds to Tobramycin] inhibits the reaction [TNF protein results in increased abundance of Reactive Oxygen Species] (PMID 23072509)

Effects on cell and tissue processes:
- Tobramycin affects cellular response to bile acid, in Caco-2 Cells (PMID 36889625)
- [Tobramycin affects cellular response to bile acid] results in decreased transport of [Taurocholic Acid co-treated with Taurochenodeoxycholic Acid co-treated with Glycocholic Acid co-treated with Glycochenodeoxycholic Acid], in Caco-2 Cells (PMID 36889625)
- [Tobramycin affects cellular response to bile acid] which results in decreased transport of Glycochenodeoxycholic Acid, in Caco-2 Cells (PMID 36889625)
- [Tobramycin affects cellular response to bile acid] which results in decreased transport of Glycocholic Acid, in Caco-2 Cells (PMID 36889625)
- [Tobramycin affects cellular response to bile acid] which results in decreased transport of Taurochenodeoxycholic Acid, in Caco-2 Cells (PMID 36889625)
- [Tobramycin affects cellular response to bile acid] which results in decreased transport of Taurocholic Acid, in Caco-2 Cells (PMID 36889625)
- [Tobramycin affects cellular response to bile acid] which results in decreased transport of Taurodeoxycholic Acid, in Caco-2 Cells (PMID 36889625)
- [Copper binds to Tobramycin] inhibits the reaction [[F2 protein results in increased positive regulation of platelet activation] which results in increased positive regulation of neutrophil activation], in Neutrophils, Cells, Cultured (PMID 23072509)
- Tobramycin inhibits the reaction [[F2 protein results in increased positive regulation of platelet activation] which results in increased positive regulation of neutrophil activation], in Neutrophils, Cells, Cultured (PMID 23072509)
- [Copper binds to Tobramycin] inhibits the reaction [[F2 protein results in increased positive regulation of platelet activation] which results in increased positive regulation of T cell extravasation], in Lung, Microvessels, Endothelial Cells, Cells, Cultured (PMID 23072509)
- Tobramycin inhibits the reaction [[F2 protein results in increased positive regulation of platelet activation] which results in increased positive regulation of T cell extravasation], in Lung, Microvessels, Endothelial Cells, Cells, Cultured (PMID 23072509)
- [Copper binds to Tobramycin] which results in increased positive regulation of reactive oxygen species metabolic process, in Lung, Microvessels, Endothelial Cells, Cells, Cultured (PMID 23072509)
- Tobramycin affects transport, in Caco-2 Cells (PMID 36074177)
- [Tobramycin affects transport] which results in decreased transport of Taurocholic Acid, in Caco-2 Cells (PMID 36074177)
